MNXR129874: reaction in the MetaNetX namespace

Reaction: 2-Aminobenzoyl-KLR + SPKQ-N-(2,4-dinitrophenyl)ethylenediamine = 2-Aminobenzoyl-KLRSPKQ-N-(2,4-dinitrophenyl)ethylenediamine + H2O
Not balanced or not checked.
Compounds:
- 2-Aminobenzoyl-KLR (MNXM162274; sabiorkM:25697)
- SPKQ-N-(2,4-dinitrophenyl)ethylenediamine (MNXM169124; sabiorkM:25750)
- 2-Aminobenzoyl-KLRSPKQ-N-(2,4-dinitrophenyl)ethylenediamine (MNXM165778; sabiorkM:25583)
- H2O (WATER; mnx:WATER), H2O, charge 0, SMILES [H]O[H]
EC numbers: 3.4.21

The same reaction in each source database:
- SABIO-RK 10608: H2O + 2-Aminobenzoyl-KLRSPKQ-N-(2,4-dinitrophenyl)ethylenediamine = 2-Aminobenzoyl-KLR + SPKQ-N-(2,4-dinitrophenyl)ethylenediamine
